Pathway figure: PI3K/Akt pathway impairment is a key feature of IR and vascular dysfunction
Paper: Insulin resistance, metabolic stress, and atherosclerosis. Meghana Pansuria, et al. Front Biosci (Schol Ed). ;4:916-931. PMC3319745, Figure 2
Text mining of the figure suggests these Homo sapiens genes: PRKAB2, PIK3CA, PRKAG2, PRKAA1, PRKAB1, PRKAG3, PIK3R6, IRS2, IRS4, PIK3CG, PIK3R5, PRKAA2, PRKAG1, MAPK12, NOS3, PIK3CD, IRS1, THRB, PIK3CB, PIK3R4, IKBKB, EDN1, MAPK10, MAPK14, MAPK1, PIK3R3, THRA, MAPK3, MAPK11, TNFRSF1A, MAPK13, MAPK9, MAPK8, TNF

Caption: PI3K/Akt pathway impairment is a key feature of IR and vascular dysfunction. Parallel and balanced insulin signaling between PI3K/Akt/eNOS and Ras/MAPK maintains normal vascular tone in healthy conditions. A variety of stimuli, including hyperglycemia, elevated FFA levels, cytokines, and others, increase production of ROS, RNS, and oxidative stress. These leads to activation of IKKbeta and other stress sensitive Ser/Thr kinases, which cause serine phosphorylation of IRS (at amino acid position 307-a negative regulation) and PI3K/Akt inhibition (IR effect). While PI3K/Akt/eNOS signaling is impaired, the Ras/MAPK pathway is less affected or even enhanced due to hyperinsulinemia, leading to reduce NO production and enhance ET-1 secretion, resulting in impaired vascular function. AMPK counteract the stress induced IR by serine phosphorylation of eNOS (a positive regulation) and IRS (at amino acid position 789-a positive regulation), which improves vascular function and IR. IR: insulin resistance, IRS: insulin receptor substrate, PI3K: phosphatidylinositol 3-kinase, eNOS: endothelial nitric oxide synthase, NO: nitric oxide, MAPK: mitogen-activated protein kinase, Erk1/2: extracellular signal-regulated kinase1/2, ET-1: endothelin-1, FFA: free fatty acid, ROS: reactive oxygen species, RNS: reactive nitrogen species, TNF-alpha: tumor necrosis factor-alpha, IKKbeta: inhibitor of nuclear factor kappa B kinase beta subunit, Ser/Thr: Serine/Threonine, VSMCs: vascular smooth muscle cells, AMPK: 5′ adenosine monophosphate-activated protein kinase.
